cytosolic NADPH production (yeast)

Source: MetaCyc pathway diagram

Identifier: PWY-7268

Processes:
1. D-glucopyranose 6-phosphate + NADP+ => 6-phospho D-glucono-1,5-lactone + NADPH + H+
   catalysed by: Zwf (inhibited by NADPH); Zwf (inhibited by PLP, 1-fluoro-2,4-dinitrobenzene); glucose-6-phosphate dehydrogenase; G6PD; Zwf (inhibited by D-ribulose 5-phosphate [outer membrane-bounded periplasmic space], ATP [outer membrane-bounded periplasmic space])
2. NADP+ + D-threo-isocitrate <=> CO2 + NADPH + 2-oxoglutarate
   catalysed by: mitochondrial NADP(+)-dependent isocitrate dehydrogenase; NADP-dependent isocitrate dehydrogenase (inhibited by 2-oxoglutarate); Icd; Idh (needs or is activated by NADPH) (inhibited by oxaloacetate); NADP+-dependent isocitrate dehydrogenase; IDP; Rv3339c; Icd (needs or is activated by Mn2+) (inhibited by glyoxylate, 3-oxalomalate, oxaloacetate, phosphoenolpyruvate, phenylglyoxal)
3. NAD+ + ATP => ADP + H+ + NADP+
   catalysed by: YPL188W; NADH kinase / NAD kinase; YJR049C (needs or is activated by Mn2+, Zn2+, Mg2+) (inhibited by p-chloromercuribenzoate, mercuric chloride, NADPH); YEL041W (needs or is activated by Co2+, Mg2+, Ca2+, Mn2+) (inhibited by Cu2+, Na+, Zn2+, mercuric chloride, Fe2+, Li+); NAD kinase (inhibited by EDTA, trifluoperazine); NadK (needs or is activated by Mg2+) (inhibited by NADH, NADPH); NAD kinase
4. acetaldehyde + NADP+ + H2O => 2 H+ + NADPH + acetate
   catalysed by: AldB; magnesium-activated aldehyde dehydrogenase, cytosolic
5. NADH + ATP => ADP + H+ + NADPH
   catalysed by: YEL041W (needs or is activated by Ca2+, Mn2+, Co2+, Mg2+) (inhibited by Na+, Cu2+, mercuric chloride, Li+, Zn2+, Fe2+); NADH kinase / NAD kinase; NADH kinase (inhibited by p-chloromercuribenzoate); YJR049C (needs or is activated by Mg2+, Zn2+, Mn2+) (inhibited by NADPH, p-chloromercuribenzoate, mercuric chloride); YPL188W
